References for The Pardaxin (Pardaxin) Family (TC 1.A.66)

Bhunia, A., P.N. Domadia, J. Torres, K.J. Hallock, A. Ramamoorthy, and S. Bhattacharjya. (2010). NMR structure of pardaxin, a pore-forming antimicrobial peptide, in lipopolysaccharide micelles: mechanism of outer membrane permeabilization. J. Biol. Chem. 285: 3883-3895.